Argininosuccinate synthase (gene ARGG, UniProt Q0BVJ1, HMDBP12516); also called Citrulline--aspartate ligase

Organism: Granulibacter bethesdensis CGDNIH1
EC: 6.3.4.5
Domains: Arginosuc_synth (PF00764)

Reactions
Adenosine triphosphate + Citrulline + L-Aspartic acid = Adenosine monophosphate + Pyrophosphate + Argininosuccinic acid (experimental data; R01954)

Associated metabolites
Carbamoyl

Pathways
Alanine, aspartate and glutamate metabolism (map00250); Arginine biosynthesis (map00220); Biosynthesis of amino acids (map01230); Biosynthesis of secondary metabolites (map01110); L-arginine biosynthesis

Gene Ontology
Biological process: arginine biosynthetic process
Cellular component: cytoplasm
Molecular function: ATP binding; argininosuccinate synthase activity

References
PMID 17827295